Regulated operon: gerE
Species: Bacillus subtilis 168
Database: DBTBS 4.1

Genes
Genes Synonyms Direction Genome position Function COG ID
gerE
- 2904727..2904951 COG2197TK

Operon evidence: integrational plasmids; Northern blotting (0.3 kb transcript)
Reference: Cutting S & Mandelstam J (1986)

Promoters

Binding factor Regulation Location Absolute position Binding seq.(cis-element) Experimental evidence
SigK Promoter -42:+6 2905008..2905055 TGTAAACGTCACCTCCTGCGCCCTTCTTACATATGATATCTCGACTAT Cutting S, et al. (1989): PE RG
SpoIIID Positive ND ND ND Halberg R, et al. (1995): RO

Terminator

Terminator sequence Absolute position Position from stop codon Free energy [kcal/mol] Downstream of
CCTTGCCGGTATTCCTTCTTTTGGAAGGAGCCGGTTATTGCTGTTTGTT
     >>>>>>>>>>>>>>   <<<<<<<<<<<<
2904692..2904720
7..35
-18.5
gerE
